Transport in Escherichia coli O157:H7 str. EDL933
Subsystem of iZ_1308, a genome-scale metabolic model of Escherichia coli O157:H7 str. EDL933. It holds 15 reactions and 14 genes.

1. 1-deoxy-d-xyluose transport (DXYLUDtex)
   1-deoxy-D-xylulose [extracellular space] <-> 1-deoxy-D-xylulose [periplasm]
   Genes: phoE or Z2333 or ompC

2. Chitobiose transport via PTS (CHITOBpts)
   Chitobiose [periplasm] + Phosphoenolpyruvate [cytosol] -> Chitobiose-6-phosphate [cytosol] + Pyruvate [cytosol]
   Genes: celC and celA and celB and ptsH and ptsI Closed in the default model.

3. Octadecenoate transport via proton symport (OCDCEAt2pp)
   H+ [periplasm] + Octadecenoate (n-C18:1) [periplasm] -> H+ [cytosol] + Octadecenoate (n-C18:1) [cytosol]
   Genes: vacJ

4. Glycine betaine transport via proton symport (periplasm) (GLYBt2pp_copy2)
   Glycine betaine [periplasm] + H+ [periplasm] <-> Glycine betaine [cytosol] + H+ [cytosol]
   Genes: proP

5. Hexadecanoate transport via proton symport (HDCAt2pp)
   H+ [periplasm] + Hexadecanoate (n-C16:0) [periplasm] -> H+ [cytosol] + Hexadecanoate (n-C16:0) [cytosol]
   Genes: fadL

6. Nicotinamide riboside transport (RNAMtpp)
   N Ribosylnicotinamide [periplasm] -> N Ribosylnicotinamide [cytosol]
   Genes: pnuC

7. Octadecanoate transport via proton symport (OCDCAt2pp)
   H+ [periplasm] + Octadecanoate (n-C18:0) [periplasm] -> H+ [cytosol] + Octadecanoate (n-C18:0) [cytosol]
   Genes: vacJ

8. L-gulonate transport (GULNLtex)
   L-gulonate [extracellular space] <-> L-gulonate [periplasm]
   Genes: phoE or Z2333 or ompC

9. Tetradecanoate transport via proton symport (TTDCAt2pp)
   H+ [periplasm] + Tetradecanoate (n-C14:0) [periplasm] -> H+ [cytosol] + Tetradecanoate (n-C14:0) [cytosol]
   Genes: yfdC

10. Dodecanoate transport via proton symport (DDCAt2pp)
   Dodecanoate (n-C12:0) [periplasm] + H+ [periplasm] -> Dodecanoate (n-C12:0) [cytosol] + H+ [cytosol]
   Genes: yfdC

11. Myo-inositol transport (INOSTtpp)
   H+ [periplasm] + Myo-Inositol [periplasm] -> H+ [cytosol] + Myo-Inositol [cytosol]

12. Inositol transport in via proton symport (INSTt2)
   H+ [extracellular space] + Myo-Inositol [extracellular space] <-> H+ [cytosol] + Myo-Inositol [cytosol]

13. Tricarballylate transport into periplasm (TCBt2ex)
   Tricarballylate [extracellular space] -> Tricarballylate [periplasm]

14. L-leucine transport in via sodium symport (LEUt4rpp)
   L-Leucine [periplasm] + Sodium [periplasm] <-> L-Leucine [cytosol] + Sodium [cytosol]
   Genes: brnQ

15. 4-hydroxy-L-threonine transport (4HTHRtex)
   4-Hydroxy-L-threonine [extracellular space] <-> 4-Hydroxy-L-threonine [periplasm]
   Genes: phoE or Z2333 or ompC